Causal activity model. Organism: Mus musculus.

1. activity of Cfh [PMID 19411110]
   is causally upstream of or within complement activation [PMID 19411110]
Other statements:
- C3 (active in extracellular region) [PMID 19411110]
- Cfh (active in extracellular region) [PMID 19411110]

Gene products: C3, Cfh

Model: Cfh PMID:19411110